1-Methyl-3-isobutylxanthine (part 23 of 34)
Homo sapiens, Comparative Toxicogenomics Database, MeSH D015056

- [INS protein co-treated with Dexamethasone co-treated with 1-Methyl-3-isobutylxanthine co-treated with Indomethacin co-treated with bisphenol F] results in decreased expression of TPM4 mRNA (PMID 28628672)
- [INS protein co-treated with Dexamethasone co-treated with 1-Methyl-3-isobutylxanthine co-treated with Indomethacin co-treated with bisphenol F] results in decreased expression of TRADD mRNA (PMID 28628672)
- [INS protein co-treated with Dexamethasone co-treated with 1-Methyl-3-isobutylxanthine co-treated with Indomethacin co-treated with bisphenol F] results in decreased expression of TRIM66 mRNA (PMID 28628672)
- [INS protein co-treated with Dexamethasone co-treated with 1-Methyl-3-isobutylxanthine co-treated with Indomethacin co-treated with bisphenol F] results in decreased expression of TROAP mRNA (PMID 28628672)
- [INS protein co-treated with Dexamethasone co-treated with 1-Methyl-3-isobutylxanthine co-treated with Indomethacin co-treated with bisphenol F] results in decreased expression of TRPC4AP mRNA (PMID 28628672)
- [INS protein co-treated with Dexamethasone co-treated with 1-Methyl-3-isobutylxanthine co-treated with Indomethacin co-treated with bisphenol F] results in decreased expression of TRPM7 mRNA (PMID 28628672)
- [INS protein co-treated with Dexamethasone co-treated with 1-Methyl-3-isobutylxanthine co-treated with Indomethacin co-treated with bisphenol F] results in decreased expression of TSPAN33 mRNA (PMID 28628672)
- [INS protein co-treated with Dexamethasone co-treated with 1-Methyl-3-isobutylxanthine co-treated with Indomethacin co-treated with bisphenol F] results in decreased expression of TTC21A mRNA (PMID 28628672)
- [INS protein co-treated with Dexamethasone co-treated with 1-Methyl-3-isobutylxanthine co-treated with Indomethacin co-treated with bisphenol F] results in decreased expression of TTC28 mRNA (PMID 28628672)
- [INS protein co-treated with Dexamethasone co-treated with 1-Methyl-3-isobutylxanthine co-treated with Indomethacin co-treated with bisphenol F] results in decreased expression of TTLL11 mRNA (PMID 28628672)
- [INS protein co-treated with Dexamethasone co-treated with 1-Methyl-3-isobutylxanthine co-treated with Indomethacin co-treated with bisphenol F] results in decreased expression of TTLL3 mRNA (PMID 28628672)
- [INS protein co-treated with Dexamethasone co-treated with 1-Methyl-3-isobutylxanthine co-treated with Indomethacin co-treated with bisphenol F] results in decreased expression of TUBA1A mRNA (PMID 28628672)
- [INS protein co-treated with Dexamethasone co-treated with 1-Methyl-3-isobutylxanthine co-treated with Indomethacin co-treated with bisphenol F] results in decreased expression of TUBA1B mRNA (PMID 28628672)
- [INS protein co-treated with Dexamethasone co-treated with 1-Methyl-3-isobutylxanthine co-treated with Indomethacin co-treated with bisphenol F] results in decreased expression of TUBA1C mRNA (PMID 28628672)
- [INS protein co-treated with Dexamethasone co-treated with 1-Methyl-3-isobutylxanthine co-treated with Indomethacin co-treated with bisphenol F] results in decreased expression of TUBB8 mRNA (PMID 28628672)
- [INS protein co-treated with Dexamethasone co-treated with 1-Methyl-3-isobutylxanthine co-treated with Indomethacin co-treated with bisphenol F] results in decreased expression of TUBGCP5 mRNA (PMID 28628672)
- [INS protein co-treated with Dexamethasone co-treated with 1-Methyl-3-isobutylxanthine co-treated with Indomethacin co-treated with bisphenol F] results in decreased expression of TVP23C mRNA (PMID 28628672)
- [INS protein co-treated with Dexamethasone co-treated with 1-Methyl-3-isobutylxanthine co-treated with Indomethacin co-treated with bisphenol F] results in decreased expression of UBAP1L mRNA (PMID 28628672)
- [INS protein co-treated with Dexamethasone co-treated with 1-Methyl-3-isobutylxanthine co-treated with Indomethacin co-treated with bisphenol F] results in decreased expression of UBE2Q2P1 mRNA (PMID 28628672)
- [INS protein co-treated with Dexamethasone co-treated with 1-Methyl-3-isobutylxanthine co-treated with Indomethacin co-treated with bisphenol F] results in decreased expression of UBXN7 mRNA (PMID 28628672)
- [INS protein co-treated with Dexamethasone co-treated with 1-Methyl-3-isobutylxanthine co-treated with Indomethacin co-treated with bisphenol F] results in decreased expression of UHRF2 mRNA (PMID 28628672)
- [INS protein co-treated with Dexamethasone co-treated with 1-Methyl-3-isobutylxanthine co-treated with Indomethacin co-treated with bisphenol F] results in decreased expression of ULK3 mRNA (PMID 28628672)
- [INS protein co-treated with Dexamethasone co-treated with 1-Methyl-3-isobutylxanthine co-treated with Indomethacin co-treated with bisphenol F] results in decreased expression of UNC13B mRNA (PMID 28628672)
- [INS protein co-treated with Dexamethasone co-treated with 1-Methyl-3-isobutylxanthine co-treated with Indomethacin co-treated with bisphenol F] results in decreased expression of UPF3A mRNA (PMID 28628672)
- [INS protein co-treated with Dexamethasone co-treated with 1-Methyl-3-isobutylxanthine co-treated with Indomethacin co-treated with bisphenol F] results in decreased expression of UQCRC2 mRNA (PMID 28628672)
- [INS protein co-treated with Dexamethasone co-treated with 1-Methyl-3-isobutylxanthine co-treated with Indomethacin co-treated with bisphenol F] results in decreased expression of URB1 mRNA (PMID 28628672)
- [INS protein co-treated with Dexamethasone co-treated with 1-Methyl-3-isobutylxanthine co-treated with Indomethacin co-treated with bisphenol F] results in decreased expression of USP24 mRNA (PMID 28628672)
- [INS protein co-treated with Dexamethasone co-treated with 1-Methyl-3-isobutylxanthine co-treated with Indomethacin co-treated with bisphenol F] results in decreased expression of USP34 mRNA (PMID 28628672)
- [INS protein co-treated with Dexamethasone co-treated with 1-Methyl-3-isobutylxanthine co-treated with Indomethacin co-treated with bisphenol F] results in decreased expression of USP40 mRNA (PMID 28628672)
- [INS protein co-treated with Dexamethasone co-treated with 1-Methyl-3-isobutylxanthine co-treated with Indomethacin co-treated with bisphenol F] results in decreased expression of USP8 mRNA (PMID 28628672)
- [INS protein co-treated with Dexamethasone co-treated with 1-Methyl-3-isobutylxanthine co-treated with Indomethacin co-treated with bisphenol F] results in decreased expression of VARS2 mRNA (PMID 28628672)
- [INS protein co-treated with Dexamethasone co-treated with 1-Methyl-3-isobutylxanthine co-treated with Indomethacin co-treated with bisphenol F] results in decreased expression of VAT1 mRNA (PMID 28628672)
- [INS protein co-treated with Dexamethasone co-treated with 1-Methyl-3-isobutylxanthine co-treated with Indomethacin co-treated with bisphenol F] results in decreased expression of VCAN mRNA (PMID 28628672)
- [INS protein co-treated with Dexamethasone co-treated with 1-Methyl-3-isobutylxanthine co-treated with Indomethacin co-treated with bisphenol F] results in decreased expression of VCL mRNA (PMID 28628672)
- [INS protein co-treated with Dexamethasone co-treated with 1-Methyl-3-isobutylxanthine co-treated with Indomethacin co-treated with bisphenol F] results in decreased expression of VDAC1 mRNA (PMID 28628672)
- [INS protein co-treated with Dexamethasone co-treated with 1-Methyl-3-isobutylxanthine co-treated with Indomethacin co-treated with bisphenol F] results in decreased expression of VDAC2 mRNA (PMID 28628672)
- [INS protein co-treated with Dexamethasone co-treated with 1-Methyl-3-isobutylxanthine co-treated with Indomethacin co-treated with bisphenol F] results in decreased expression of VDAC3 mRNA (PMID 28628672)
- [INS protein co-treated with Dexamethasone co-treated with 1-Methyl-3-isobutylxanthine co-treated with Indomethacin co-treated with bisphenol F] results in decreased expression of VGLL3 mRNA (PMID 28628672)
- [INS protein co-treated with Dexamethasone co-treated with 1-Methyl-3-isobutylxanthine co-treated with Indomethacin co-treated with bisphenol F] results in decreased expression of VIM mRNA (PMID 28628672)
- [INS protein co-treated with Dexamethasone co-treated with 1-Methyl-3-isobutylxanthine co-treated with Indomethacin co-treated with bisphenol F] results in decreased expression of VOPP1 mRNA (PMID 28628672)
- [INS protein co-treated with Dexamethasone co-treated with 1-Methyl-3-isobutylxanthine co-treated with Indomethacin co-treated with bisphenol F] results in decreased expression of VPS13B mRNA (PMID 28628672)
- [INS protein co-treated with Dexamethasone co-treated with 1-Methyl-3-isobutylxanthine co-treated with Indomethacin co-treated with bisphenol F] results in decreased expression of VPS13D mRNA (PMID 28628672)
- [INS protein co-treated with Dexamethasone co-treated with 1-Methyl-3-isobutylxanthine co-treated with Indomethacin co-treated with bisphenol F] results in decreased expression of VPS39 mRNA (PMID 28628672)
- [INS protein co-treated with Dexamethasone co-treated with 1-Methyl-3-isobutylxanthine co-treated with Indomethacin co-treated with bisphenol F] results in decreased expression of VPS41 mRNA (PMID 28628672)
- [INS protein co-treated with Dexamethasone co-treated with 1-Methyl-3-isobutylxanthine co-treated with Indomethacin co-treated with bisphenol F] results in decreased expression of VPS8 mRNA (PMID 28628672)
- [INS protein co-treated with Dexamethasone co-treated with 1-Methyl-3-isobutylxanthine co-treated with Indomethacin co-treated with bisphenol F] results in decreased expression of VRK3 mRNA (PMID 28628672)
- [INS protein co-treated with Dexamethasone co-treated with 1-Methyl-3-isobutylxanthine co-treated with Indomethacin co-treated with bisphenol F] results in decreased expression of VSTM4 mRNA (PMID 28628672)
- [INS protein co-treated with Dexamethasone co-treated with 1-Methyl-3-isobutylxanthine co-treated with Indomethacin co-treated with bisphenol F] results in decreased expression of VTA1 mRNA (PMID 28628672)
- [INS protein co-treated with Dexamethasone co-treated with 1-Methyl-3-isobutylxanthine co-treated with Indomethacin co-treated with bisphenol F] results in decreased expression of WASH5P mRNA (PMID 28628672)
- [INS protein co-treated with Dexamethasone co-treated with 1-Methyl-3-isobutylxanthine co-treated with Indomethacin co-treated with bisphenol F] results in decreased expression of WDFY3 mRNA (PMID 28628672)
- [INS protein co-treated with Dexamethasone co-treated with 1-Methyl-3-isobutylxanthine co-treated with Indomethacin co-treated with bisphenol F] results in decreased expression of WDHD1 mRNA (PMID 28628672)
- [INS protein co-treated with Dexamethasone co-treated with 1-Methyl-3-isobutylxanthine co-treated with Indomethacin co-treated with bisphenol F] results in decreased expression of WDR26 mRNA (PMID 28628672)
- [INS protein co-treated with Dexamethasone co-treated with 1-Methyl-3-isobutylxanthine co-treated with Indomethacin co-treated with bisphenol F] results in decreased expression of WDR46 mRNA (PMID 28628672)
- [INS protein co-treated with Dexamethasone co-treated with 1-Methyl-3-isobutylxanthine co-treated with Indomethacin co-treated with bisphenol F] results in decreased expression of WDR4 mRNA (PMID 28628672)
- [INS protein co-treated with Dexamethasone co-treated with 1-Methyl-3-isobutylxanthine co-treated with Indomethacin co-treated with bisphenol F] results in decreased expression of WDR59 mRNA (PMID 28628672)
- [INS protein co-treated with Dexamethasone co-treated with 1-Methyl-3-isobutylxanthine co-treated with Indomethacin co-treated with bisphenol F] results in decreased expression of WDR90 mRNA (PMID 28628672)
- [INS protein co-treated with Dexamethasone co-treated with 1-Methyl-3-isobutylxanthine co-treated with Indomethacin co-treated with bisphenol F] results in decreased expression of WNK1 mRNA (PMID 28628672)
- [INS protein co-treated with Dexamethasone co-treated with 1-Methyl-3-isobutylxanthine co-treated with Indomethacin co-treated with bisphenol F] results in decreased expression of WNT5B mRNA (PMID 28628672)
- [INS protein co-treated with Dexamethasone co-treated with 1-Methyl-3-isobutylxanthine co-treated with Indomethacin co-treated with bisphenol F] results in decreased expression of WRN mRNA (PMID 28628672)
- [INS protein co-treated with Dexamethasone co-treated with 1-Methyl-3-isobutylxanthine co-treated with Indomethacin co-treated with bisphenol F] results in decreased expression of WWC3 mRNA (PMID 28628672)
- [INS protein co-treated with Dexamethasone co-treated with 1-Methyl-3-isobutylxanthine co-treated with Indomethacin co-treated with bisphenol F] results in decreased expression of XPNPEP1 mRNA (PMID 28628672)
- [INS protein co-treated with Dexamethasone co-treated with 1-Methyl-3-isobutylxanthine co-treated with Indomethacin co-treated with bisphenol F] results in decreased expression of XPO6 mRNA (PMID 28628672)
- [INS protein co-treated with Dexamethasone co-treated with 1-Methyl-3-isobutylxanthine co-treated with Indomethacin co-treated with bisphenol F] results in decreased expression of XPOT mRNA (PMID 28628672)
- [INS protein co-treated with Dexamethasone co-treated with 1-Methyl-3-isobutylxanthine co-treated with Indomethacin co-treated with bisphenol F] results in decreased expression of XRN2 mRNA (PMID 28628672)
- [INS protein co-treated with Dexamethasone co-treated with 1-Methyl-3-isobutylxanthine co-treated with Indomethacin co-treated with bisphenol F] results in decreased expression of YARS1 mRNA (PMID 28628672)
- [INS protein co-treated with Dexamethasone co-treated with 1-Methyl-3-isobutylxanthine co-treated with Indomethacin co-treated with bisphenol F] results in decreased expression of YBX1 mRNA (PMID 28628672)
- [INS protein co-treated with Dexamethasone co-treated with 1-Methyl-3-isobutylxanthine co-treated with Indomethacin co-treated with bisphenol F] results in decreased expression of ZBTB20 mRNA (PMID 28628672)
- [INS protein co-treated with Dexamethasone co-treated with 1-Methyl-3-isobutylxanthine co-treated with Indomethacin co-treated with bisphenol F] results in decreased expression of ZCCHC17 mRNA (PMID 28628672)
- [INS protein co-treated with Dexamethasone co-treated with 1-Methyl-3-isobutylxanthine co-treated with Indomethacin co-treated with bisphenol F] results in decreased expression of ZFC3H1 mRNA (PMID 28628672)
- [INS protein co-treated with Dexamethasone co-treated with 1-Methyl-3-isobutylxanthine co-treated with Indomethacin co-treated with bisphenol F] results in decreased expression of ZFHX4 mRNA (PMID 28628672)
- [INS protein co-treated with Dexamethasone co-treated with 1-Methyl-3-isobutylxanthine co-treated with Indomethacin co-treated with bisphenol F] results in decreased expression of ZFP91 mRNA (PMID 28628672)
- [INS protein co-treated with Dexamethasone co-treated with 1-Methyl-3-isobutylxanthine co-treated with Indomethacin co-treated with bisphenol F] results in decreased expression of ZMIZ1 mRNA (PMID 28628672)
- [INS protein co-treated with Dexamethasone co-treated with 1-Methyl-3-isobutylxanthine co-treated with Indomethacin co-treated with bisphenol F] results in decreased expression of ZMYM3 mRNA (PMID 28628672)
- [INS protein co-treated with Dexamethasone co-treated with 1-Methyl-3-isobutylxanthine co-treated with Indomethacin co-treated with bisphenol F] results in decreased expression of ZNF225 mRNA (PMID 28628672)
- [INS protein co-treated with Dexamethasone co-treated with 1-Methyl-3-isobutylxanthine co-treated with Indomethacin co-treated with bisphenol F] results in decreased expression of ZNF23 mRNA (PMID 28628672)
- [INS protein co-treated with Dexamethasone co-treated with 1-Methyl-3-isobutylxanthine co-treated with Indomethacin co-treated with bisphenol F] results in decreased expression of ZNF263 mRNA (PMID 28628672)
- [INS protein co-treated with Dexamethasone co-treated with 1-Methyl-3-isobutylxanthine co-treated with Indomethacin co-treated with bisphenol F] results in decreased expression of ZNF266 mRNA (PMID 28628672)
- [INS protein co-treated with Dexamethasone co-treated with 1-Methyl-3-isobutylxanthine co-treated with Indomethacin co-treated with bisphenol F] results in decreased expression of ZNF281 mRNA (PMID 28628672)
- [INS protein co-treated with Dexamethasone co-treated with 1-Methyl-3-isobutylxanthine co-treated with Indomethacin co-treated with bisphenol F] results in decreased expression of ZNF384 mRNA (PMID 28628672)
- [INS protein co-treated with Dexamethasone co-treated with 1-Methyl-3-isobutylxanthine co-treated with Indomethacin co-treated with bisphenol F] results in decreased expression of ZNF544 mRNA (PMID 28628672)
- [INS protein co-treated with Dexamethasone co-treated with 1-Methyl-3-isobutylxanthine co-treated with Indomethacin co-treated with bisphenol F] results in decreased expression of ZNF559 mRNA (PMID 28628672)
- [INS protein co-treated with Dexamethasone co-treated with 1-Methyl-3-isobutylxanthine co-treated with Indomethacin co-treated with bisphenol F] results in decreased expression of ZNF587 mRNA (PMID 28628672)
- [INS protein co-treated with Dexamethasone co-treated with 1-Methyl-3-isobutylxanthine co-treated with Indomethacin co-treated with bisphenol F] results in decreased expression of ZNF600 mRNA (PMID 28628672)
- [INS protein co-treated with Dexamethasone co-treated with 1-Methyl-3-isobutylxanthine co-treated with Indomethacin co-treated with bisphenol F] results in decreased expression of ZNF652 mRNA (PMID 28628672)
- [INS protein co-treated with Dexamethasone co-treated with 1-Methyl-3-isobutylxanthine co-treated with Indomethacin co-treated with bisphenol F] results in decreased expression of ZNF682 mRNA (PMID 28628672)
- [INS protein co-treated with Dexamethasone co-treated with 1-Methyl-3-isobutylxanthine co-treated with Indomethacin co-treated with bisphenol F] results in decreased expression of ZNF692 mRNA (PMID 28628672)
- [INS protein co-treated with Dexamethasone co-treated with 1-Methyl-3-isobutylxanthine co-treated with Indomethacin co-treated with bisphenol F] results in decreased expression of ZNF738 mRNA (PMID 28628672)
- [INS protein co-treated with Dexamethasone co-treated with 1-Methyl-3-isobutylxanthine co-treated with Indomethacin co-treated with bisphenol F] results in decreased expression of ZNF767P mRNA (PMID 28628672)
- [INS protein co-treated with Dexamethasone co-treated with 1-Methyl-3-isobutylxanthine co-treated with Indomethacin co-treated with bisphenol F] results in decreased expression of ZNF85 mRNA (PMID 28628672)
- [INS protein co-treated with Dexamethasone co-treated with 1-Methyl-3-isobutylxanthine co-treated with Indomethacin co-treated with bisphenol F] results in decreased expression of ZNF875 mRNA (PMID 28628672)
- [INS protein co-treated with Dexamethasone co-treated with 1-Methyl-3-isobutylxanthine co-treated with Indomethacin co-treated with bisphenol F] results in decreased expression of ZNRF1 mRNA (PMID 28628672)
- [INS protein co-treated with Dexamethasone co-treated with 1-Methyl-3-isobutylxanthine co-treated with Indomethacin co-treated with bisphenol F] results in decreased expression of ZSCAN32 mRNA (PMID 28628672)
- [INS protein co-treated with Dexamethasone co-treated with 1-Methyl-3-isobutylxanthine co-treated with Indomethacin co-treated with bisphenol F] results in decreased expression of ZXDC mRNA (PMID 28628672)
- [INS protein co-treated with Dexamethasone co-treated with 1-Methyl-3-isobutylxanthine co-treated with Indomethacin co-treated with bisphenol F] results in decreased expression of ZZEF1 mRNA (PMID 28628672)
- [INS protein co-treated with Dexamethasone co-treated with 1-Methyl-3-isobutylxanthine co-treated with Indomethacin co-treated with bisphenol F] results in increased expression of INSIG2 mRNA (PMID 28628672)
- [INS protein co-treated with Dexamethasone co-treated with 1-Methyl-3-isobutylxanthine co-treated with Indomethacin co-treated with bisphenol F] results in increased expression of INTS3 mRNA (PMID 28628672)
- [INS protein co-treated with Dexamethasone co-treated with 1-Methyl-3-isobutylxanthine co-treated with Indomethacin co-treated with bisphenol F] results in increased expression of IPO13 mRNA (PMID 28628672)
- [INS protein co-treated with Dexamethasone co-treated with 1-Methyl-3-isobutylxanthine co-treated with Indomethacin co-treated with bisphenol F] results in increased expression of IRF5 mRNA (PMID 28628672)
- [INS protein co-treated with Dexamethasone co-treated with 1-Methyl-3-isobutylxanthine co-treated with Indomethacin co-treated with bisphenol F] results in increased expression of IRF9 mRNA (PMID 28628672)
- [INS protein co-treated with Dexamethasone co-treated with 1-Methyl-3-isobutylxanthine co-treated with Indomethacin co-treated with bisphenol F] results in increased expression of ISLR mRNA (PMID 28628672)
- [INS protein co-treated with Dexamethasone co-treated with 1-Methyl-3-isobutylxanthine co-treated with Indomethacin co-treated with bisphenol F] results in increased expression of ISYNA1 mRNA (PMID 28628672)
- [INS protein co-treated with Dexamethasone co-treated with 1-Methyl-3-isobutylxanthine co-treated with Indomethacin co-treated with bisphenol F] results in increased expression of ITFG1 mRNA (PMID 28628672)
- [INS protein co-treated with Dexamethasone co-treated with 1-Methyl-3-isobutylxanthine co-treated with Indomethacin co-treated with bisphenol F] results in increased expression of JADE1 mRNA (PMID 28628672)
- [INS protein co-treated with Dexamethasone co-treated with 1-Methyl-3-isobutylxanthine co-treated with Indomethacin co-treated with bisphenol F] results in increased expression of JAZF1 mRNA (PMID 28628672)
- [INS protein co-treated with Dexamethasone co-treated with 1-Methyl-3-isobutylxanthine co-treated with Indomethacin co-treated with bisphenol F] results in increased expression of JDP2 mRNA (PMID 28628672)
- [INS protein co-treated with Dexamethasone co-treated with 1-Methyl-3-isobutylxanthine co-treated with Indomethacin co-treated with bisphenol F] results in increased expression of JMJD8 mRNA (PMID 28628672)
- [INS protein co-treated with Dexamethasone co-treated with 1-Methyl-3-isobutylxanthine co-treated with Indomethacin co-treated with bisphenol F] results in increased expression of KCTD10 mRNA (PMID 28628672)
- [INS protein co-treated with Dexamethasone co-treated with 1-Methyl-3-isobutylxanthine co-treated with Indomethacin co-treated with bisphenol F] results in increased expression of KCTD17 mRNA (PMID 28628672)
- [INS protein co-treated with Dexamethasone co-treated with 1-Methyl-3-isobutylxanthine co-treated with Indomethacin co-treated with bisphenol F] results in increased expression of KDM1A mRNA (PMID 28628672)
- [INS protein co-treated with Dexamethasone co-treated with 1-Methyl-3-isobutylxanthine co-treated with Indomethacin co-treated with bisphenol F] results in increased expression of KIAA1143 mRNA (PMID 28628672)
- [INS protein co-treated with Dexamethasone co-treated with 1-Methyl-3-isobutylxanthine co-treated with Indomethacin co-treated with bisphenol F] results in increased expression of KLF2 mRNA (PMID 28628672)
- [INS protein co-treated with Dexamethasone co-treated with 1-Methyl-3-isobutylxanthine co-treated with Indomethacin co-treated with bisphenol F] results in increased expression of KLHDC9 mRNA (PMID 28628672)
- [INS protein co-treated with Dexamethasone co-treated with 1-Methyl-3-isobutylxanthine co-treated with Indomethacin co-treated with bisphenol F] results in increased expression of KNOP1 mRNA (PMID 28628672)
- [INS protein co-treated with Dexamethasone co-treated with 1-Methyl-3-isobutylxanthine co-treated with Indomethacin co-treated with bisphenol F] results in increased expression of KPNA6 mRNA (PMID 28628672)
- [INS protein co-treated with Dexamethasone co-treated with 1-Methyl-3-isobutylxanthine co-treated with Indomethacin co-treated with bisphenol F] results in increased expression of LAMTOR5 mRNA (PMID 28628672)
- [INS protein co-treated with Dexamethasone co-treated with 1-Methyl-3-isobutylxanthine co-treated with Indomethacin co-treated with bisphenol F] results in increased expression of LBR mRNA (PMID 28628672)
- [INS protein co-treated with Dexamethasone co-treated with 1-Methyl-3-isobutylxanthine co-treated with Indomethacin co-treated with bisphenol F] results in increased expression of LEMD2 mRNA (PMID 28628672)
- [INS protein co-treated with Dexamethasone co-treated with 1-Methyl-3-isobutylxanthine co-treated with Indomethacin co-treated with bisphenol F] results in increased expression of LEPROTL1 mRNA (PMID 28628672)
- [INS protein co-treated with Dexamethasone co-treated with 1-Methyl-3-isobutylxanthine co-treated with Indomethacin co-treated with bisphenol F] results in increased expression of LFNG mRNA (PMID 28628672)
- [INS protein co-treated with Dexamethasone co-treated with 1-Methyl-3-isobutylxanthine co-treated with Indomethacin co-treated with bisphenol F] results in increased expression of LGR6 mRNA (PMID 28628672)
- [INS protein co-treated with Dexamethasone co-treated with 1-Methyl-3-isobutylxanthine co-treated with Indomethacin co-treated with bisphenol F] results in increased expression of LHFPL6 mRNA (PMID 28628672)
- [INS protein co-treated with Dexamethasone co-treated with 1-Methyl-3-isobutylxanthine co-treated with Indomethacin co-treated with bisphenol F] results in increased expression of LINC00339 mRNA (PMID 28628672)
- [INS protein co-treated with Dexamethasone co-treated with 1-Methyl-3-isobutylxanthine co-treated with Indomethacin co-treated with bisphenol F] results in increased expression of LIPC mRNA (PMID 28628672)
- [INS protein co-treated with Dexamethasone co-treated with 1-Methyl-3-isobutylxanthine co-treated with Indomethacin co-treated with bisphenol F] results in increased expression of LPCAT1 mRNA (PMID 28628672)
- [INS protein co-treated with Dexamethasone co-treated with 1-Methyl-3-isobutylxanthine co-treated with Indomethacin co-treated with bisphenol F] results in increased expression of LPCAT2 mRNA (PMID 28628672)
- [INS protein co-treated with Dexamethasone co-treated with 1-Methyl-3-isobutylxanthine co-treated with Indomethacin co-treated with bisphenol F] results in increased expression of LPGAT1 mRNA (PMID 28628672)
- [INS protein co-treated with Dexamethasone co-treated with 1-Methyl-3-isobutylxanthine co-treated with Indomethacin co-treated with bisphenol F] results in increased expression of LRP10 mRNA (PMID 28628672)
- [INS protein co-treated with Dexamethasone co-treated with 1-Methyl-3-isobutylxanthine co-treated with Indomethacin co-treated with bisphenol F] results in increased expression of LRRN3 mRNA (PMID 28628672)
- [INS protein co-treated with Dexamethasone co-treated with 1-Methyl-3-isobutylxanthine co-treated with Indomethacin co-treated with bisphenol F] results in increased expression of LRSAM1 mRNA (PMID 28628672)
- [INS protein co-treated with Dexamethasone co-treated with 1-Methyl-3-isobutylxanthine co-treated with Indomethacin co-treated with bisphenol F] results in increased expression of LSM14A mRNA (PMID 28628672)
- [INS protein co-treated with Dexamethasone co-treated with 1-Methyl-3-isobutylxanthine co-treated with Indomethacin co-treated with bisphenol F] results in increased expression of LSM5 mRNA (PMID 28628672)
- [INS protein co-treated with Dexamethasone co-treated with 1-Methyl-3-isobutylxanthine co-treated with Indomethacin co-treated with bisphenol F] results in increased expression of LTBP3 mRNA (PMID 28628672)
- [INS protein co-treated with Dexamethasone co-treated with 1-Methyl-3-isobutylxanthine co-treated with Indomethacin co-treated with bisphenol F] results in increased expression of LUM mRNA (PMID 28628672)
- [INS protein co-treated with Dexamethasone co-treated with 1-Methyl-3-isobutylxanthine co-treated with Indomethacin co-treated with bisphenol F] results in increased expression of LYSMD1 mRNA (PMID 28628672)
- [INS protein co-treated with Dexamethasone co-treated with 1-Methyl-3-isobutylxanthine co-treated with Indomethacin co-treated with bisphenol F] results in increased expression of LZIC mRNA (PMID 28628672)
- [INS protein co-treated with Dexamethasone co-treated with 1-Methyl-3-isobutylxanthine co-treated with Indomethacin co-treated with bisphenol F] results in increased expression of LZTS2 mRNA (PMID 28628672)
- [INS protein co-treated with Dexamethasone co-treated with 1-Methyl-3-isobutylxanthine co-treated with Indomethacin co-treated with bisphenol F] results in increased expression of MAGT1 mRNA (PMID 28628672)
- [INS protein co-treated with Dexamethasone co-treated with 1-Methyl-3-isobutylxanthine co-treated with Indomethacin co-treated with bisphenol F] results in increased expression of MAMDC2 mRNA (PMID 28628672)
- [INS protein co-treated with Dexamethasone co-treated with 1-Methyl-3-isobutylxanthine co-treated with Indomethacin co-treated with bisphenol F] results in increased expression of MAN2A2 mRNA (PMID 28628672)
- [INS protein co-treated with Dexamethasone co-treated with 1-Methyl-3-isobutylxanthine co-treated with Indomethacin co-treated with bisphenol F] results in increased expression of MAN2B2 mRNA (PMID 28628672)
- [INS protein co-treated with Dexamethasone co-treated with 1-Methyl-3-isobutylxanthine co-treated with Indomethacin co-treated with bisphenol F] results in increased expression of MANBA mRNA (PMID 28628672)
- [INS protein co-treated with Dexamethasone co-treated with 1-Methyl-3-isobutylxanthine co-treated with Indomethacin co-treated with bisphenol F] results in increased expression of MAOB mRNA (PMID 28628672)
- [INS protein co-treated with Dexamethasone co-treated with 1-Methyl-3-isobutylxanthine co-treated with Indomethacin co-treated with bisphenol F] results in increased expression of MAPK7 mRNA (PMID 28628672)
